Pathway: biotin biosynthesis
Organism: Salmonella paratyphi B (strain ATCC BAA-1250 / SPB7)

Class: Cofactor biosynthesis

Member: 8-amino-7-oxononanoate synthase, gene bioF (SPAB_02724), UniProt A9MTI7, EC 2.3.1.47
  6-carboxyhexanoyl-[ACP] + L-alanine + H(+) = (8S)-8-amino-7-oxononanoate + holo-[ACP] + CO2 [RHEA:42288]
  Cofactors: pyridoxal 5'-phosphate
  Function: Catalyzes the decarboxylative condensation of pimeloyl-[acyl-carrier protein] and L-alanine to produce 8-amino-7-oxononanoate (AON), [acyl-carrier protein], and carbon dioxide.
  Evidence for the pathway: by sequence model

Sub-pathway: biotin from 7,8-diaminononanoate
Step 2 of 2: Biotin synthase, gene bioB (SPAB_02725), UniProt A9MTI8, EC 2.8.1.6
  (4R,5S)-dethiobiotin + (sulfur carrier)-SH + 2 reduced [2Fe-2S]-[ferredoxin] + 2 S-adenosyl-L-methionine = (sulfur carrier)-H + biotin + 2 5'-deoxyadenosine + 2 L-methionine + 2 oxidized [2Fe-2S]-[ferredoxin] [RHEA:22060]
  Cofactors: [4Fe-4S] cluster, [2Fe-2S] cluster
  Function: Catalyzes the conversion of dethiobiotin (DTB) to biotin by the insertion of a sulfur atom into dethiobiotin via a radical-based mechanism.
  Evidence for the pathway: by sequence model
